aspartyl-glutamyl-valyl-aspartal
organism not stated, Comparative Toxicogenomics Database, MeSH C108637

Aspartyl-glutamyl-valyl-aspartal results in decreased activity of protein:
- CASP6, CASP8 (PMID 10896673)
- CASP3 (PMID 14622122)

Effects on cell and tissue processes:
- aspartyl-glutamyl-valyl-aspartal inhibits the reaction [ciglitazone results in increased apoptotic process], in Osteoblasts (PMID 16616945)
